Compound: (2S,3S)-2-Acetamido-3-hydroxy-4-aminobutyrate
KEGG compound C23135

Properties:
  Formula: C6H12N2O4
  Exact mass: 176.0797
  Mol weight: 176.17

Reactions:
  5-Hydroxyectoine + H2O <=> (2S,3S)-2-Acetamido-3-hydroxy-4-aminobutyrate (R13638, EC 3.5.4.44)
  (2S,3S)-2-Acetamido-3-hydroxy-4-aminobutyrate + H2O <=> 4-Amino-L-allothreonine + Acetate (R13639, EC 3.5.1.125)

Pathways:
  Glycine, serine and threonine metabolism (map00260)
  Microbial metabolism in diverse environments (map01120)

Cross-references:
  PubChem: 523033178
